Ortholog: methoxymalonate biosynthesis protein
KEGG ortholog K16024
Symbol: asm13

Pathways
  Biosynthesis of ansamycins (map01051)
  Type I polyketide structures (map01052)

Functional classification
  KEGG Orthology (KO) > Brite Hierarchies > Protein families: metabolism > Polyketide biosynthesis proteins
  Polyketide biosynthesis proteins > Polyketide tailoring proteins > Others

References
  Wenzel SC et al. On the biosynthetic origin of methoxymalonyl-acyl carrier protein, the substrate for incorporation of "glycolate" units into ansamitocin and soraphen A. J Am Chem Soc 128:14325-36 (2006) PMID:17076505
  Yu TW et al. The biosynthetic gene cluster of the maytansinoid antitumor agent ansamitocin from Actinosynnema pretiosum. Proc Natl Acad Sci U S A 99:7968-73 (2002) PMID:12060743
